Compound: alpha-D-Sedoheptulopyranose 7-phosphate
KEGG compound C20956

Properties
Formula: C7H15O10P
Exact mass: 290.0403
Mol weight: 290.16

Reactions
alpha-D-Sedoheptulopyranose 7-phosphate <=> 2-epi-5-epi-Valiolone + Orthophosphate (R10937, EC 4.2.3.152)

Pathways
Acarbose and validamycin biosynthesis (map00525)
Metabolic pathways (map01100)
Biosynthesis of secondary metabolites (map01110)

Modules
Acarbose biosynthesis, sedoheptulopyranose-7P => acarbose (M00814)
Validamycin A biosynthesis, sedoheptulopyranose-7P => validamycin A (M00815)

Cross-references
PubChem: 254741417
ChEBI: 133983
